Carnitine Palmitoyl Transferase Deficiency I
Source: PathBank, through Pathway Commons. Organism: Homo sapiens.
These relations were computed from reaction records, so a cited paper may support only one of the underlying steps.

Relations between its molecules:
ACAA2 catalyses a step that precedes the step catalysed by ACADL [PMID 1047780, 4721607, 7775433, 7923814, 8241273, 8973539 and 7 more]; ACADM [PMID 1047780, 1730577, 1912723, 2565344, 3035565, 7318031 and 23 more]; ACADSB [PMID 1047780, 2565344, 3035565, 7698750, 7923814, 8276399 and 12 more]; ACADS [PMID 2565344, 3035565, 7649996, 7698750, 7775433, 7923814 and 15 more]; ACADVL [PMID 7649996, 7775433, 7923814, 9469587, 9568246, 9819701 and 8 more]; ACAT1 [PMID 676035, 3709573, 4721607, 7649996, 7775433, 7923814 and 14 more]; ACAT2 [PMID 15733928, 18371312]; CPT1A; CPT2 [PMID 1528846, 1988962, 4721607, 7649996, 7711730, 7775433 and 14 more]; HADHA [PMID 1550553, 4721607, 8241273]; HADHB [PMID 1550553, 3597357, 4062874, 4721607, 7649996, 7775433 and 18 more]; HADH, HSD17B10 [PMID 7567999, 7649996, 7775433, 7846063, 7923814, 7946524 and 13 more].
ACADL catalyses a step that precedes the step catalysed by ACAA2 [PMID 1047780, 4721607, 7775433, 7923814, 8241273, 8973539 and 9 more]; ACADM [PMID 1047780, 1730577, 1912723, 2565344, 3035565, 7318031 and 15 more]; ACADSB [PMID 1047780, 2565344, 3035565, 7698750, 8276399, 8973539 and 9 more]; ACADS [PMID 1047780, 2565344, 3035565, 7698750, 8276399, 8973539 and 10 more]; ACADVL [PMID 1047780, 8973539, 9469587, 9510849, 9819701, 10407780 and 7 more]; ACAT1 [PMID 20167786, 34289383]; ECHS1 [PMID 1047780, 1540149, 1730577, 1912723, 7318031, 7775433 and 13 more]; GCDH [PMID 1047780, 8973539, 9469587, 9819701, 10407780, 11135616 and 1 more]; HADHA [PMID 1540149, 1550553, 13295225]; HADHB [PMID 1047780, 1540149, 1550553, 7775433, 7923814, 8973539 and 10 more].
ACADM catalyses a step that precedes the step catalysed by ACAA2 [PMID 1047780, 2565344, 3035565, 3597357, 4062874, 7649996 and 16 more]; ACADL [PMID 1047780, 8973539, 9469587, 9819701, 10407780, 11135616 and 1 more]; ACADSB [PMID 1047780, 2565344, 3035565, 7698750, 8276399, 8973539 and 10 more]; ACADS [PMID 1047780, 2565344, 3035565, 7698750, 8276399, 8973539 and 9 more]; ACADVL [PMID 1047780, 2565344, 3035565, 8973539, 9469587, 9510849 and 8 more]; ACAT1 [PMID 676035, 2565344, 3035565, 9819701, 20195903, 20490924]; ECHS1 [PMID 1047780, 2565344, 3035565, 3597357, 7558027, 7698750 and 19 more]; GCDH [PMID 1047780, 8973539, 9469587, 9819701, 10407780, 11135616]; HADHA; HADHB [PMID 1047780, 2565344, 3035565, 3597357, 4062874, 7558027 and 25 more].
ACADS catalyses a step that precedes the step catalysed by ACAA2 [PMID 2565344, 3035565, 3597357, 4062874, 7649996, 7775433 and 13 more]; ACADL, GCDH; ACADM [PMID 2565344, 3035565, 7698750, 8276399, 12359132, 12359260 and 3 more]; ACADSB [PMID 2565344, 3035565, 7698750, 8276399, 12359132, 12359260 and 1 more]; ACADVL [PMID 2565344, 3035565, 9510849, 11751554, 20195903, 20490924]; ACAT1 [PMID 676035, 2565344, 3035565, 20195903, 20490924]; ECHS1 [PMID 2565344, 3035565, 3597357, 7558027, 7698750, 8276399 and 9 more].
ACADSB catalyses a step that precedes the step catalysed by ACAA2 [PMID 1047780, 7923814, 8973539, 9469587, 9568246, 9819701 and 5 more]; ACADL [PMID 1047780, 8973539, 9469587, 9819701, 10407780, 11135616 and 1 more]; ACADM [PMID 1047780, 1730577, 1912723, 2565344, 3035565, 7318031 and 14 more]; ACADS [PMID 1047780, 2565344, 3035565, 7698750, 8276399, 8973539 and 9 more]; ACADVL [PMID 1047780, 8973539, 9469587, 9510849, 9819701, 10407780 and 6 more]; ACAT1; ECHS1 [PMID 1047780, 1730577, 1912723, 1988037, 2112956, 2565344 and 21 more]; GCDH [PMID 1047780, 8973539, 9469587, 9819701, 10407780, 11135616].
ACADVL catalyses a step that precedes the step catalysed by ACADL, ACADSB; ACADM [PMID 1730577, 2565344, 20195903, 20490924]; ACADS [PMID 2565344, 20195903, 20490924]; ECHS1 [PMID 1730577, 20195903, 20490924]; HADHA [PMID 1540149, 1550553, 13295225]; HADHB [PMID 1540149, 1550553, 7649996, 7775433, 7923814, 9469587 and 11 more].
ACAT1 catalyses a step that precedes the step catalysed by ACAA2 [PMID 676035, 3597357, 3709573, 4062874, 4721607, 7649996 and 17 more]; ACADSB [PMID 676035, 2565344, 3035565, 7698750, 8276399, 12359132 and 2 more]; ACAT2 [PMID 5725512, 15733928, 17371050]; ACSL1 [PMID 676035, 8584017, 9784915, 10479480, 10548543, 10675551 and 2 more]; CPT2 [PMID 676035, 1528846, 1988962, 7711730, 11274214, 17371050 and 2 more]; HADHA [PMID 1550553, 20167786, 34289383]; HADHB [PMID 676035, 1550553, 3597357, 4062874, 7639525, 7649996 and 19 more]; HADH [PMID 676035, 17143551, 17143552, 20195903, 20490924]; HSD17B10 [PMID 676035, 12872843, 17143551, 17143552].
ACAT2 catalyses a step that precedes the step catalysed by ACAA2 [PMID 15733928, 18371312]; ACADSB, HADHA; ACAT1 [PMID 5725512, 15733928, 17371050]; ACSL1 [PMID 1531127, 7911016, 8584017, 9380443, 9784915, 10479480 and 10 more]; CPT2 [PMID 44, 1528846, 3955080, 7551818, 7977144, 8214594 and 30 more]; HADHB [PMID 7639525, 15733928].
ACSL1 catalyses a step that precedes the step catalysed by CPT1A [PMID 44, 1531127, 1988962, 3955080, 7551818, 7977144 and 41 more]; CPT2 [PMID 44, 1528846, 1531127, 1988962, 3955080, 7551818 and 38 more].
CPT1A catalyses a step that precedes the step catalysed by ACAA2 [PMID 18371312, 29425493]; ACADL, ACADM, ACADVL, HADHA; ACSL1 [PMID 44, 1531127, 1988962, 3955080, 7551818, 7977144 and 43 more]; CPT2 [PMID 1528846, 9691089, 29425493]; HADHB [PMID 7639525, 29425493].
CPT2 catalyses a step that precedes the step catalysed by ACAA2 [PMID 1528846, 7649996, 7775433, 7923814, 9469587, 9568246 and 10 more]; ACADL [PMID 8973539, 10407780, 11356167]; ACADM [PMID 1528846, 1988962, 2565344, 3035565, 9819701, 11274214 and 2 more]; ACADVL [PMID 1528846, 1540149, 1988962, 7711730, 9510849, 11274214 and 5 more]; ACAT1 [PMID 676035, 1528846, 5725512, 17371050]; ACAT2 [PMID 44, 1528846, 1988962, 3955080, 7551818, 7977144 and 32 more]; ACSL1 [PMID 44, 1528846, 1531127, 1988962, 3955080, 7551818 and 38 more]; CPT1A [PMID 1528846, 9691089]; HADHA; HADHB [PMID 1528846, 1988962, 7639525, 7649996, 7775433, 7923814 and 12 more].
ECHS1 catalyses a step that precedes the step catalysed by ACADL [PMID 1047780, 7775433, 7923814, 8973539, 9469587, 9568246 and 5 more]; ACADM [PMID 1047780, 2565344, 3035565, 7698750, 7923814, 8188708 and 15 more]; ACADSB [PMID 1047780, 2565344, 3035565, 7698750, 7923814, 8276399 and 12 more]; ACADS [PMID 2565344, 3035565, 7698750, 8188708, 8276399, 11580916 and 5 more]; HADHA [PMID 1121275]; HADHB [PMID 3597357, 4062874, 7558027, 7649996, 7775433, 7846063 and 20 more]; HADH [PMID 1121275, 2817332, 4452359, 6137188, 7558027, 7567999 and 27 more]; HSD17B10 [PMID 1121275, 4452359, 6137188, 7558027, 7567999, 7649996 and 26 more].
GCDH catalyses a step that precedes the step catalysed by ACADL, ACADM, ACADS, ACADSB; ECHS1 [PMID 7558027, 9073515, 11705404].
HADH catalyses a step that precedes the step catalysed by ACAA2 [PMID 2817332, 3597357, 4062874, 7567999, 7649996, 7775433 and 21 more]; ACAT1 [PMID 676035, 3709573, 8687463, 10231530, 17143551, 17143552 and 2 more]; ACAT2; ECHS1 [PMID 1730577, 1912723, 4452359, 6137188, 7318031, 7558027 and 27 more]; HADHA [PMID 1550553, 8687463]; HADHB [PMID 1550553, 2817332, 3597357, 4062874, 7558027, 7567999 and 27 more]; HSD17B10 [PMID 4452359, 6137188, 7567999, 7834997, 8962082, 11750882].
HADHA catalyses a step that precedes the step catalysed by ACAA2 [PMID 1550553, 4721607, 8241273, 18371312]; ACADL [PMID 1540149, 1550553, 13295225, 19737925]; ACADM, ACADS [PMID 1550553, 3597357, 13295225]; ACADSB, ACADVL, ACAT2, CPT1A, ECHS1; ACAT1 [PMID 1550553, 3709573, 17371050, 19737925, 20167786, 34289383]; CPT2 [PMID 7711730, 19737925]; HADH [PMID 2817332, 10231530]; HSD17B10 [PMID 9553139].
HADHB catalyses a step that precedes the step catalysed by ACAA2 [PMID 1550553, 3597357, 4062874, 4721607, 7649996, 7775433 and 17 more]; ACADL [PMID 1047780, 1540149, 1550553, 7775433, 7923814, 8973539 and 9 more]; ACADM [PMID 1047780, 1550553, 1730577, 2565344, 3035565, 3597357 and 23 more]; ACADSB [PMID 1047780, 2565344, 3035565, 7698750, 7923814, 8276399 and 10 more]; ACADS [PMID 1550553, 2565344, 3035565, 3597357, 7649996, 7698750 and 18 more]; ACADVL [PMID 9510849, 11427448, 20195903, 20490924, 21281499]; ACAT1 [PMID 676035, 1550553, 3709573, 7649996, 7775433, 7923814 and 17 more]; ACAT2 [PMID 15733928]; CPT1A; CPT2 [PMID 1528846, 1988962, 7649996, 7711730, 7775433, 7923814 and 11 more]; ECHS1 [PMID 1730577, 3597357, 4062874, 7558027, 7649996, 7775433 and 20 more]; HADH [PMID 7558027, 7567999, 7649996, 7775433, 7846063, 7923814 and 20 more]; HSD17B10 [PMID 7558027, 7567999, 7649996, 7775433, 7846063, 7923814 and 19 more].
HSD17B10 catalyses a step that precedes the step catalysed by ACAA2 [PMID 7567999, 7649996, 7775433, 7846063, 7923814, 7946524 and 15 more]; ACAT1 [PMID 676035, 5725512, 12696021, 12872843, 15342248, 17143551 and 2 more]; ACAT2 [PMID 12696021]; ECHS1 [PMID 4452359, 6137188, 7558027, 7567999, 7649996, 7775433 and 23 more]; HADHA; HADHB [PMID 7558027, 7567999, 7649996, 7775433, 7846063, 7923814 and 20 more]; HADH [PMID 4452359, 6137188, 7567999, 7834997, 8962082, 11750882].
Each of trans-dec-2-enoyl-CoA, trans-oct-2-enoyl-CoA is consumed under control of ECHS1 [PMID 13295248]; HADHA, HADHB.
Coenzyme A is consumed under control of ACAA2, ACAT1, ACAT2, ACSL1, CPT1A, CPT2, HADHA, HADHB.
acetoacetyl-CoA is consumed under control of ACAT1, ACAT2, HADHA, HADHB.
acetyl-CoA is consumed under control of ACAA2, ACAT1, ACAT2, HADHA, HADHB.
Each of water, (R)-3-hydroxybutanoyl-CoA is consumed under control of ECHS1, HADHA, HADHB.
Each of hydron, NAD(+), NADH is consumed under control of HADH, HADHA, HADHB, HSD17B10.
crotonoyl-CoA is consumed under control of ACADL, ACADM, ACADS, ACADSB, ECHS1.
3-oxopalmitoyl-CoA is consumed under control of ACAA2, HADH; HADHA, HADHB [PMID 1550553].
lauroyl-CoA is consumed under control of ACAA2, ACADL, ACADM, HADHA, HADHB.
glutaryl-CoA is consumed under control of GCDH.
palmitoyl-CoA is consumed under control of ACADL, ACADM, ACADVL, CPT1A, CPT2.
myristoyl-CoA is consumed under control of ACAA2, HADHA, HADHB; ACADL [PMID 1540149, 13295225].
octanoyl-CoA is consumed under control of ACAA2, ACADL, HADHA, HADHB.
hexadecanoic acid is consumed under control of ACSL1 [PMID 1531127, 10548543, 17379924, 17681178].
(R)-carnitine is consumed under control of CPT1A [PMID 44, 1988962, 3955080, 7551818, 7977144, 8214594 and 30 more]; CPT2 [PMID 44, 1528846, 1988962, 3955080, 7551818, 7977144 and 31 more].
O-palmitoyl-L-carnitine is consumed under control of CPT1A; CPT2 [PMID 1528846, 1988962, 7711730].
Each of (S)-3-hydroxypalmitoyl-CoA, (S)-3-hydroxytetradecanoyl-CoA is consumed under control of ECHS1, HADH; HADHA, HADHB [PMID 1550553].
hexanoyl-CoA is consumed under control of ACAA2, ACADL, ACADM, ACADS, ACADSB, HADHA, HADHB.
3-oxohexanoyl-CoA is consumed under control of HADHA, HADHB [PMID 1550553]; HADH, HSD17B10.
(S)-3-hydroxylauroyl-CoA is consumed under control of ECHS1, HADHA, HADHB; HADH [PMID 8687463].
Each of trans-tetradec-2-enoyl-CoA, (E)-hexadec-2-enoyl-CoA(4-) is consumed under control of ECHS1; HADHA, HADHB [PMID 1550553].
Each of 3-oxolauroyl-CoA, 3-oxotetradecanoyl-CoA is consumed under control of HADHA, HADHB [PMID 1550553]; HADH.
Each of 3-oxooctanoyl-CoA, 3-oxodecanoyl-CoA is consumed under control of ACAA2, HADH, HSD17B10; HADHA, HADHB [PMID 1550553].
Each of (S)-3-hydroxyhexanoyl-CoA, (S)-3-hydroxydecanoyl-CoA, (S)-3-hydroxyoctanoyl-CoA is consumed under control of ECHS1, HADHA, HADHB, HSD17B10; HADH [PMID 8687463].
decanoyl-CoA is consumed under control of ACAA2, HADHA, HADHB; ACADM [PMID 3597357, 13295225].
trans-hex-2-enoyl-CoA is consumed under control of ECHS1 [PMID 20195903, 20490924].
butyryl-CoA(4-) is consumed under control of ACAA2 [PMID 20195903, 20490924]; ACADL, ACAT1; ACADM, ACADSB [PMID 2565344]; ACADS [PMID 2565344, 3597357, 13295225, 20195903, 20490924].
trans-dec-2-enoyl-CoA is used to produce (S)-3-hydroxydecanoyl-CoA [PMID 13295248].
Coenzyme A is used to produce (R)-carnitine, acetyl-CoA, adenosine 5'-monophosphate, hexanoyl-CoA, myristoyl-CoA, octanoyl-CoA, palmitoyl-CoA.
acetoacetyl-CoA is used to produce (R)-3-hydroxybutanoyl-CoA, acetyl-CoA.
acetyl-CoA is used to produce 3-oxodecanoyl-CoA, 3-oxohexanoyl-CoA, 3-oxolauroyl-CoA, 3-oxooctanoyl-CoA, 3-oxopalmitoyl-CoA, 3-oxotetradecanoyl-CoA, Coenzyme A, acetoacetyl-CoA.
water is used to produce (R)-3-hydroxybutanoyl-CoA, (S)-3-hydroxydecanoyl-CoA, (S)-3-hydroxyhexanoyl-CoA, (S)-3-hydroxyoctanoyl-CoA, (S)-3-hydroxypalmitoyl-CoA, (S)-3-hydroxytetradecanoyl-CoA.
Each of hydron, NADH is used to produce (S)-3-hydroxydecanoyl-CoA, (S)-3-hydroxyhexanoyl-CoA, (S)-3-hydroxylauroyl-CoA, (S)-3-hydroxyoctanoyl-CoA, (S)-3-hydroxypalmitoyl-CoA, (S)-3-hydroxytetradecanoyl-CoA, NAD(+).
(R)-3-hydroxybutanoyl-CoA is used to produce acetoacetyl-CoA, crotonoyl-CoA, water.
crotonoyl-CoA is used to produce (R)-3-hydroxybutanoyl-CoA, butyryl-CoA(4-).
3-oxopalmitoyl-CoA is used to produce (S)-3-hydroxypalmitoyl-CoA, NAD(+), acetyl-CoA; myristoyl-CoA [PMID 1550553].
lauroyl-CoA is used to produce 3-oxotetradecanoyl-CoA, Coenzyme A, trans-tetradec-2-enoyl-CoA.
glutaryl-CoA is used to produce crotonoyl-CoA.
palmitoyl-CoA is used to produce (E)-hexadec-2-enoyl-CoA(4-), Coenzyme A, O-palmitoyl-L-carnitine.
myristoyl-CoA is used to produce 3-oxopalmitoyl-CoA, Coenzyme A; trans-tetradec-2-enoyl-CoA [PMID 1540149, 13295225].
octanoyl-CoA is used to produce 3-oxodecanoyl-CoA, Coenzyme A; trans-oct-2-enoyl-CoA [PMID 3597357, 13295225].
hexadecanoic acid is used to produce palmitoyl-CoA; adenosine 5'-monophosphate [PMID 1531127, 8584017].
NAD(+) is used to produce 3-oxodecanoyl-CoA, 3-oxohexanoyl-CoA, 3-oxolauroyl-CoA, 3-oxooctanoyl-CoA, 3-oxopalmitoyl-CoA, 3-oxotetradecanoyl-CoA, NADH, hydron.
(R)-carnitine is used to produce Coenzyme A; O-palmitoyl-L-carnitine [PMID 1735445, 1988962, 2355017, 6361812, 7892212].
O-palmitoyl-L-carnitine is used to produce palmitoyl-CoA; (R)-carnitine [PMID 1528846, 1735445, 1988962, 2355017, 6361812, 7892212].
(S)-3-hydroxypalmitoyl-CoA is used to produce (E)-hexadec-2-enoyl-CoA(4-), NADH, hydron, water; 3-oxopalmitoyl-CoA [PMID 1550553].
(S)-3-hydroxytetradecanoyl-CoA is used to produce NADH, hydron, trans-tetradec-2-enoyl-CoA, water; 3-oxotetradecanoyl-CoA [PMID 1550553, 1651711, 7150615, 8188243, 8687463, 9553139 and 2 more].
trans-oct-2-enoyl-CoA is used to produce (S)-3-hydroxyoctanoyl-CoA [PMID 8012501, 8188243, 13295248].
hexanoyl-CoA is used to produce 3-oxooctanoyl-CoA, Coenzyme A; trans-hex-2-enoyl-CoA [PMID 1774065, 3597357, 6240978, 7876265, 12654921, 17603022].
3-oxohexanoyl-CoA is used to produce (S)-3-hydroxyhexanoyl-CoA, NAD(+).
(S)-3-hydroxylauroyl-CoA is used to produce NADH, hydron, trans-tetradec-2-enoyl-CoA; 3-oxolauroyl-CoA [PMID 1550553, 1651711, 7150615, 8188243, 8687463, 9553139 and 2 more].
trans-tetradec-2-enoyl-CoA is used to produce (S)-3-hydroxytetradecanoyl-CoA [PMID 1550553].
3-oxolauroyl-CoA is used to produce NAD(+); (S)-3-hydroxylauroyl-CoA [PMID 1550553, 1651711, 7150615, 8188243, 8687463, 9553139 and 2 more].
3-oxooctanoyl-CoA is used to produce (S)-3-hydroxyoctanoyl-CoA, NAD(+), acetyl-CoA; hexanoyl-CoA [PMID 1121274, 1679347, 3194209, 6378901, 8241273].
(S)-3-hydroxyhexanoyl-CoA is used to produce NADH, hydron, trans-hex-2-enoyl-CoA, water; 3-oxohexanoyl-CoA [PMID 1550553, 1651711, 7150615, 8188243, 8687463, 9553139 and 2 more].
(S)-3-hydroxydecanoyl-CoA is used to produce NADH, hydron, trans-dec-2-enoyl-CoA, water; 3-oxodecanoyl-CoA [PMID 1550553, 1651711, 7150615, 8188243, 8687463, 9553139 and 2 more].
decanoyl-CoA is used to produce trans-dec-2-enoyl-CoA [PMID 3597357, 13295225]; 3-oxolauroyl-CoA, Coenzyme A.
3-oxodecanoyl-CoA is used to produce NAD(+), acetyl-CoA; octanoyl-CoA [PMID 1550553]; (S)-3-hydroxydecanoyl-CoA [PMID 1550553, 1651711, 7150615, 8188243, 8687463, 9553139 and 2 more].
(S)-3-hydroxyoctanoyl-CoA is used to produce NADH, hydron, trans-oct-2-enoyl-CoA, water; 3-oxooctanoyl-CoA [PMID 1550553, 1651711, 7150615, 8188243, 8687463, 9553139 and 2 more].
trans-hex-2-enoyl-CoA is used to produce (S)-3-hydroxyhexanoyl-CoA [PMID 8012501, 8188243].
3-oxotetradecanoyl-CoA is used to produce (S)-3-hydroxytetradecanoyl-CoA, NAD(+).
butyryl-CoA(4-) is used to produce 3-oxohexanoyl-CoA, Coenzyme A, crotonoyl-CoA.
(E)-hexadec-2-enoyl-CoA(4-) is used to produce (S)-3-hydroxypalmitoyl-CoA [PMID 1550553, 8012501, 8188243].
ACAA2 controls production of 3-oxodecanoyl-CoA, 3-oxohexanoyl-CoA, 3-oxolauroyl-CoA, 3-oxooctanoyl-CoA, 3-oxopalmitoyl-CoA, 3-oxotetradecanoyl-CoA, Coenzyme A, acetyl-CoA, hexanoyl-CoA, myristoyl-CoA, octanoyl-CoA.
ACADL controls production of (E)-hexadec-2-enoyl-CoA(4-), butyryl-CoA(4-), crotonoyl-CoA, trans-hex-2-enoyl-CoA, trans-oct-2-enoyl-CoA; trans-tetradec-2-enoyl-CoA [PMID 1540149, 13295225].
ACADM controls production of trans-dec-2-enoyl-CoA [PMID 3597357, 13295225]; (E)-hexadec-2-enoyl-CoA(4-), crotonoyl-CoA, trans-hex-2-enoyl-CoA, trans-tetradec-2-enoyl-CoA; butyryl-CoA(4-) [PMID 20195903, 20490924].
Each of ACADS, ACADSB controls production of butyryl-CoA(4-), crotonoyl-CoA, trans-hex-2-enoyl-CoA.
ACADVL controls production of (E)-hexadec-2-enoyl-CoA(4-) [PMID 1540149, 13295225].
ACAT1 controls production of 3-oxohexanoyl-CoA, Coenzyme A, acetoacetyl-CoA, acetyl-CoA.
ACAT2 controls production of Coenzyme A, acetoacetyl-CoA, acetyl-CoA.
ACSL1 controls production of palmitoyl-CoA; adenosine 5'-monophosphate [PMID 1531127, 9784915, 10479480, 10675551, 11060359, 11356164 and 2 more].
CPT1A controls production of Coenzyme A, palmitoyl-CoA; (R)-carnitine [PMID 44, 3955080, 7551818, 7977144, 8214594, 8491807 and 29 more]; O-palmitoyl-L-carnitine [PMID 1988962, 9344464, 9691089, 11356169, 11790793, 14517221 and 2 more].
CPT2 controls production of Coenzyme A, palmitoyl-CoA; (R)-carnitine [PMID 44, 1528846, 1988962, 3955080, 7551818, 7977144 and 31 more]; O-palmitoyl-L-carnitine [PMID 1528846, 1988962].
ECHS1 controls production of (E)-hexadec-2-enoyl-CoA(4-), (R)-3-hydroxybutanoyl-CoA, (S)-3-hydroxypalmitoyl-CoA, (S)-3-hydroxytetradecanoyl-CoA, crotonoyl-CoA, trans-dec-2-enoyl-CoA, trans-hex-2-enoyl-CoA, trans-oct-2-enoyl-CoA, trans-tetradec-2-enoyl-CoA, water; (S)-3-hydroxyhexanoyl-CoA, (S)-3-hydroxyoctanoyl-CoA [PMID 13295248]; (S)-3-hydroxydecanoyl-CoA [PMID 1730577, 1912723, 7318031, 13295248].
GCDH controls production of crotonoyl-CoA.
HADH controls production of (S)-3-hydroxydecanoyl-CoA, (S)-3-hydroxyhexanoyl-CoA, (S)-3-hydroxylauroyl-CoA, (S)-3-hydroxyoctanoyl-CoA, (S)-3-hydroxypalmitoyl-CoA, (S)-3-hydroxytetradecanoyl-CoA, 3-oxopalmitoyl-CoA, 3-oxotetradecanoyl-CoA, NAD(+), NADH, hydron; 3-oxodecanoyl-CoA, 3-oxohexanoyl-CoA, 3-oxolauroyl-CoA, 3-oxooctanoyl-CoA [PMID 8687463].
Each of HADHA, HADHB controls production of (E)-hexadec-2-enoyl-CoA(4-), (R)-3-hydroxybutanoyl-CoA, (S)-3-hydroxydecanoyl-CoA, (S)-3-hydroxyhexanoyl-CoA, (S)-3-hydroxylauroyl-CoA, (S)-3-hydroxyoctanoyl-CoA, 3-oxodecanoyl-CoA, 3-oxohexanoyl-CoA, 3-oxolauroyl-CoA, 3-oxooctanoyl-CoA, Coenzyme A, NAD(+), NADH, acetoacetyl-CoA, acetyl-CoA, hexanoyl-CoA, hydron, trans-dec-2-enoyl-CoA, trans-oct-2-enoyl-CoA, trans-tetradec-2-enoyl-CoA, water; (S)-3-hydroxypalmitoyl-CoA, (S)-3-hydroxytetradecanoyl-CoA, 3-oxopalmitoyl-CoA, 3-oxotetradecanoyl-CoA, myristoyl-CoA, octanoyl-CoA [PMID 1550553].
HSD17B10 controls production of (S)-3-hydroxydecanoyl-CoA, (S)-3-hydroxyhexanoyl-CoA, (S)-3-hydroxyoctanoyl-CoA, 3-oxodecanoyl-CoA, 3-oxohexanoyl-CoA, 3-oxooctanoyl-CoA, NAD(+), NADH, hydron.
trans-dec-2-enoyl-CoA reacts with water.
Coenzyme A reacts with 3-oxodecanoyl-CoA, 3-oxooctanoyl-CoA, 3-oxopalmitoyl-CoA, O-palmitoyl-L-carnitine, acetoacetyl-CoA, hexadecanoic acid.
acetyl-CoA reacts with butyryl-CoA(4-), decanoyl-CoA, hexanoyl-CoA, lauroyl-CoA, myristoyl-CoA, octanoyl-CoA.
water reacts with (E)-hexadec-2-enoyl-CoA(4-), crotonoyl-CoA, trans-hex-2-enoyl-CoA, trans-oct-2-enoyl-CoA, trans-tetradec-2-enoyl-CoA.
hydron reacts with 3-oxodecanoyl-CoA, 3-oxohexanoyl-CoA, 3-oxolauroyl-CoA, 3-oxooctanoyl-CoA, 3-oxopalmitoyl-CoA, 3-oxotetradecanoyl-CoA, NADH.
3-oxopalmitoyl-CoA reacts with NADH.
palmitoyl-CoA reacts with (R)-carnitine.
NAD(+) reacts with (S)-3-hydroxydecanoyl-CoA, (S)-3-hydroxyhexanoyl-CoA, (S)-3-hydroxylauroyl-CoA, (S)-3-hydroxyoctanoyl-CoA, (S)-3-hydroxypalmitoyl-CoA, (S)-3-hydroxytetradecanoyl-CoA.
NADH reacts with 3-oxodecanoyl-CoA, 3-oxohexanoyl-CoA, 3-oxolauroyl-CoA, 3-oxooctanoyl-CoA, 3-oxotetradecanoyl-CoA.
Each of ACADL, ACADM, ACADS, ACADSB, ACADVL controls transport of the chemical flavoprotein.
Found in complexes with one another: HADHA, HADHB [PMID 8163672, 14681455, 29915090].

Genes (17): ACAA2, ACADL, ACADM, ACADS, ACADSB, ACADVL, ACAT1, ACAT2, ACSL1, CPT1A, CPT2, ECHS1, GCDH, HADH, HADHA, HADHB, HSD17B10
Small molecules (39): (E)-hexadec-2-enoyl-CoA(4-); (R)-3-hydroxybutanoyl-CoA; (R)-carnitine; (S)-3-hydroxydecanoyl-CoA; (S)-3-hydroxyhexanoyl-CoA; (S)-3-hydroxylauroyl-CoA; (S)-3-hydroxyoctanoyl-CoA; (S)-3-hydroxypalmitoyl-CoA; (S)-3-hydroxytetradecanoyl-CoA; 3-oxodecanoyl-CoA; 3-oxohexanoyl-CoA; 3-oxolauroyl-CoA; 3-oxooctanoyl-CoA; 3-oxopalmitoyl-CoA; 3-oxotetradecanoyl-CoA; Coenzyme A; NAD(+); NADH; O-palmitoyl-L-carnitine; acetoacetyl-CoA; acetyl-CoA; adenosine 5'-monophosphate; butyryl-CoA(4-); crotonoyl-CoA; decanoyl-CoA; flavoprotein; glutaryl-CoA; hexadecanoic acid; hexanoyl-CoA; hydron; lauroyl-CoA; myristoyl-CoA; octanoyl-CoA; palmitoyl-CoA; trans-dec-2-enoyl-CoA; trans-hex-2-enoyl-CoA; trans-oct-2-enoyl-CoA; trans-tetradec-2-enoyl-CoA; water